PtlD, Non-heme iron-dependent dehydrogenase/oxygenase  (MITE MITE0000063; uniprot Q82IY7, genpept BAC70706.1)

Organism: Streptomyces avermitilis MA-4680 = NBRC 14893
Cluster: pentalenolactone (MIBiG BGC0000678)
Cofactors: Fe

Reaction 1: oxidation
  C=C1C(=O)OC[C@H]2C(C(=O)O)=CC3CC(C)(C)C[C@@]132 => CC1(C[C@@]23[C@@H](COC(C42OC4)=O)C(C(O)=O)=CC3C1)C [intermediate]
  reaction SMARTS: [#6:1]=[#6:2]1-[#6@@:19]23-[#6@:7](-[#6:8](=[#6:12]-[#6:13]-2-[#6:14]-[#6:15](-[#6:18]\3)(-[#6:17])-[#6:16])-[#6:9](-[#8:11])=[#8:10])/[#6:6]-[#8:5]-[#6:3]-1=[#8:4]>>[#6:16]-[#6:15]1(-[#6:18]\[#6@@:19]23-[#6@@:7](/[#6:6]-[#8:5]-[#6:3](-[#6:2]4-2-[#8]-[#6:1]-4)=[#8:4])-[#6:8](-[#6:9](-[#8:11])=[#8:10])=[#6:12]-[#6:13]-3-[#6:14]-1)-[#6:17]
  Rhea 34579, EC 1.14.11.36
  evidence: In vitro assay, Knock-out studies; doi:10.1021/bi1019786
Reaction 2: dehydration
  C[C@@H]1C(=O)OC[C@H]2C(C(=O)O)=CC3CC(C)(C)C[C@]312 => C=C1C(=O)OC[C@H]2C(C(=O)O)=CC3CC(C)(C)C[C@@]132 [intermediate]
  reaction SMARTS: [#6:1]\[#6@:2]1-[#6@@:19]23-[#6@:7](-[#6:8](=[#6:12]-[#6:13]-2-[#6:14]-[#6:15](-[#6:18]\3)(-[#6:17])-[#6:16])-[#6:9](-[#8:11])=[#8:10])/[#6:6]-[#8:5]-[#6:3]-1=[#8:4]>>[#6:1]=[#6&H0:2]1-[#6@@:19]23-[#6@:7](-[#6:8](=[#6:12]-[#6:13]-2-[#6:14]-[#6:15](-[#6:18]\3)(-[#6:17])-[#6:16])-[#6:9](-[#8:11])=[#8:10])/[#6:6]-[#8:5]-[#6:3]-1=[#8:4]
  evidence: In vitro assay, Knock-out studies; doi:10.1021/bi1019786

References: doi:10.1021/bi1019786